Pimeloyl-CoA (cpd00782) in ModelSEED biochemistry

formula C28H41N7O19P3S, charge -5, mass 905.0; SMILES CC(C)(COP(=O)([O-])OP(=O)([O-])OC[C@H]1O[C@@H](n2cnc3c(N)ncnc32)[C@H](O)[C@@H]1OP(=O)([O-])[O-])[C@@H](O)C(=O)NCCC(=O)NCCSC(=O)CCCCCC(=O)[O-]; InChIKey LYCRXMTYUZDUGA-UYRKPTJQSA-I

Synonyms: 3'-phosphonatoadenosine 5'-{3-[(3R)-4-{[3-({2-[(6-carboxylatohexanoyl)sulfanyl]ethyl}amino)-3-oxopropyl]amino}-3-hydroxy-2,2-dimethyl-4-oxobutyl] diphosphate}; 6-Carboxyhexanoyl-CoA; 6-carboxyhexanoyl-CoA; S-(7-hydroxy-7-oxoheptanoyl)-CoA(5-); pimeloyl-CoA pentaanion; pimeloyl-coenzyme A(5-); pimelyl-CoA; pimelyl-CoA(5-)

KEGG C01063; MetaCyc CPD-558; ChEBI 57360; BiGG pmcoa

Formed in:
- ATP + CoA + Pimelate <=> PPi + AMP + Pimeloyl-CoA (rxn02296, EC 6.2.1.14)
- NADH + H+ + 6-Carboxyhex-2-enoyl-CoA => NAD + Pimeloyl-CoA (rxn03622, EC 1.3.1.62)
- H2O + 2-Oxocyclohexane-1-carbonyl-CoA <=> H+ + Pimeloyl-CoA (rxn03871, EC 3.1.2.-)
- H2O + Acetyl-CoA + 2-oxooctanedioic acid <=> Glycerate + Pimeloyl-CoA (rxn10436)
- FADH2 + 6-Carboxyhex-2-enoyl-CoA => FAD + Pimeloyl-CoA (rxn12249)
- ADP + Phosphate + Malonyl-CoA <=> ATP + 2 H+ + H2CO3 + Pimeloyl-CoA (rxn26353)
- NADH + H+ + 6-carboxyhex-2-enoyl-CoA => NAD + Pimeloyl-CoA (rxn49292)
Consumed in:
- L-Alanine + H+ + Pimeloyl-CoA <=> CoA + CO2 + 8-Amino-7-oxononanoate (rxn02297, EC 2.3.1.47)
- 2 O2 + 2 CoA + 2 CO2 + Pimeloyl-CoA => 2 H2O + 2 H+ + 3 Malonyl-CoA (rxn13149)